Left side:
- alpha-L-Fuc-(1->2)-beta-D-Gal-(1->3)-D-GlcNAc [α-L-Fucp-(1→2)-β-D-Galp-(1→3)-D-GlcpNAc]: CHEBI:62259; formula C20H35NO15, charge 0; SMILES CC(=O)N[C@H]1C(O)O[C@H](CO)[C@@H](O)[C@@H]1O[C@@H]1O[C@H](CO)[C@H](O)[C@H](O)[C@H]1O[C@@H]1O[C@@H](C)[C@@H](O)[C@@H](O)[C@@H]1O
- GDP-beta-L-fucose [GDP-β-L-fucose(2−)]: CHEBI:57273; formula C16H23N5O15P2, charge -2; SMILES C[C@@H]1O[C@H](OP(=O)([O-])OP(=O)([O-])OC[C@H]2O[C@@H](n3cnc4c(=O)[nH]c(N)nc43)[C@H](O)[C@@H]2O)[C@@H](O)[C@H](O)[C@@H]1O
Right side:
- alpha-L-Fuc-(1->2)-beta-D-Gal-(1->3)-[alpha-L-Fuc-(1->4)]-D-GlcNAc [α-L-Fucp-(1→2)-β-D-Galp-(1→3)-[α-L-Fucp-(1→4)]-D-GlcNAc]: CHEBI:59440; formula C26H45NO19, charge 0; SMILES CC(=O)N[C@H]1C(O)O[C@H](CO)[C@@H](O[C@@H]2O[C@@H](C)[C@@H](O)[C@@H](O)[C@@H]2O)[C@@H]1O[C@@H]1O[C@H](CO)[C@H](O)[C@H](O)[C@H]1O[C@@H]1O[C@@H](C)[C@@H](O)[C@@H](O)[C@@H]1O
- GDP [GDP(3−)]: CHEBI:58189; formula C10H12N5O11P2, charge -3; SMILES Nc1nc2c(ncn2[C@@H]2O[C@H](COP(=O)([O-])OP(=O)([O-])[O-])[C@@H](O)[C@H]2O)c(=O)[nH]1
- H(+) [hydron]: CHEBI:15378; formula H, charge 1; SMILES [H+]
Reaction SMILES (left to right): CC(=O)N[C@H]1C(O)O[C@H](CO)[C@@H](O)[C@@H]1O[C@@H]1O[C@H](CO)[C@H](O)[C@H](O)[C@H]1O[C@@H]1O[C@@H](C)[C@@H](O)[C@@H](O)[C@@H]1O.C[C@@H]1O[C@H](OP(=O)([O-])OP(=O)([O-])OC[C@H]2O[C@@H](N3/C=N\C4=C3N=C(N)NC4=O)[C@H](O)[C@@H]2O)[C@@H](O)[C@H](O)[C@@H]1O>>CC(=O)N[C@H]1C(O)O[C@H](CO)[C@@H](O[C@@H]2O[C@@H](C)[C@@H](O)[C@@H](O)[C@@H]2O)[C@@H]1O[C@@H]1O[C@H](CO)[C@H](O)[C@H](O)[C@H]1O[C@@H]1O[C@@H](C)[C@@H](O)[C@@H](O)[C@@H]1O.NC1=NC2=C(N=CN2[C@@H]2O[C@H](COP(=O)([O-])OP(=O)([O-])[O-])[C@@H](O)[C@H]2O)C(=O)N1.[H+]
Status: approved, chemically balanced.

Enzymes curated in Swiss-Prot (4 proteins, 4 organisms):
- Homo sapiens (Human): FUT3, 3-galactosyl-N-acetylglucosaminide 4-alpha-L-fucosyltransferase FUT3 (P21217; physiological direction left-to-right; experimental; PMID:1977660)
- Bos taurus (Bovine): FUT3, 3-galactosyl-N-acetylglucosaminide 4-alpha-L-fucosyltransferase FUT3 (Q11126; physiological direction left-to-right; by similarity)
- Pan troglodytes (Chimpanzee): FUT3, 3-galactosyl-N-acetylglucosaminide 4-alpha-L-fucosyltransferase FUT3 (O19058; physiological direction left-to-right; by similarity)
- Pongo pygmaeus (Bornean orangutan): FUT3, 3-galactosyl-N-acetylglucosaminide 4-alpha-L-fucosyltransferase FUT3 (Q8HYJ5; physiological direction left-to-right; by similarity)

Literature: PMID:1977660

These participants make up RHEA:62896: alpha-L-Fuc-(1->2)-beta-D-Gal-(1->3)-D-GlcNAc + GDP-beta-L-fucose = alpha-L-Fuc-(1->2)-beta-D-Gal-(1->3)-[alpha-L-Fuc-(1->4)]-D-GlcNAc + GDP + H(+)
